EC 3.5.1.92: pantetheine hydrolase (BRENDA) (part 2 of 2)
Reaction: (R)-pantetheine + H2O = (R)-pantothenate + 2-aminoethanethiol

Function (continued):
- physiological function (vanin 1 breaks down pantetheine in cysteamine and pantothenic acid, a precursor of coenzyme A. Its physiological role is not strictly related to coenzyme A metabolism, lipid metabolism, and energy production. It also plays a role under physiological conditions in relation to oxidative stress and inflammation. Vanin's enzymatic activity is of key importance in certain diseases, either for its protective effect or as a sensitizer, depending on the diseased organ. But vanin-1's primary function is the recycling of pantothenic acid (vitamin B5), an important precursor in the biosynthesis of coenzymeA (CoA). Vanin 1 also plays a role in the regulation of a number of metabolic pathways. Gene vnn1 directly regulates PPAR-alpha mRNA expression in gut epithelial. Vanin 1 is an activator of hepatic gluconeogenesis in mice. Role of vanin 1 in diseases of organs in which it is highly expressed (liver, kidney, intestine, lung), detailed overview); Mus musculus [Bartucci 2019b]
- physiological function (vanin 1 breaks down pantetheine in cysteamine and pantothenic acid, a precursor of coenzyme A. Its physiological role is not strictly related to coenzyme A metabolism, lipid metabolism, and energy production. It also plays a role under physiological conditions in relation to oxidative stress and inflammation. Vanin's enzymatic activity is of key importance in certain diseases, either for its protective effect or as a sensitizer, depending on the diseased organ. But vanin-1's primary function is the recycling of pantothenic acid (vitamin B5), an important precursor in the biosynthesis of coenzymeA (CoA). Vanin 1 also plays a role in the regulation of a number of metabolic pathways. Role of vanin 1 in diseases of organs in which it is highly expressed (liver, kidney, intestine, lung), detailed overview); Homo sapiens [Bartucci 2019a]
- physiological function (vanin plays a role in inflammation, oxidative stress, cell migration and numerous diseases including cardiovascular disease (increased vanin 1 activity has a protective effect against cardiovascular disease). Vanin 1 has a cytoprotective effect against type 1 diabetes in islet cells. Vanin 1 is a central regulator of not only stress responses via production of cysteamine but also lipid biosynthesis by controlling the flux through the fatty acid and/or cholesterol biosynthetic pathways); Mus musculus, Homo sapiens [Kaskow 2012]
- physiological function (vanin-2 is known to be involved in inflammation and leukocyte migration); Bos taurus [Sayasith 2013]
- physiological function (vanins are enzymes with pantetheinase activity and are presumed to play a role in the recycling of pantothenic acid (vitamin B5) from pantetheine. Pantothenic acid is an essential nutrient required to synthesize coenzyme A, a cofactor involved in many biological processes such as fatty acid synthesis and oxidation of pyruvate to fuel the citric acid cycle. Hydrolysis of pantetheine also liberates cysteamine, a known antioxidant); Rattus norvegicus [Jansen 2013]

Expression:
- inactivation of vnn1 on the development of fibrosis, endothelial alterations, and immunological activation in mice with HOCl- and bleomycin-induced systemic sclerosis (SSc); Mus musculus [Kavian 2016]
- down-regulated (PPAR-alpha KO mice show a negligible liver vnn1 expression, even after stimulation with various agonists); Mus musculus [Bartucci 2019b]
- down-regulated (VNN2 promoter activity and mRNA expression are inhibited by protein kinase A and ERK1/2 inhibitors); Bos taurus [Sayasith 2013]
- down-regulated (atenolol and diltiazem, two current drugs for treating hypertension, reduce the vanin-1 protein level); Homo sapiens [Wang 2014]
- down-regulated (renal vanin-1 protein levels are significantly decreased in rats treated with the higher dose of cisplatin and gentamicin, and vanin-1 immunoreactivity in tubular cells is reduced through cisplatin); Rattus norvegicus [Hosohata 2012]
- up-regulated (VNN2 promoter activity and mRNA expression are markedly stimulated by forskolin and overexpression of the catalytic subunit of protein kinase A); Bos taurus [Sayasith 2013]
- up-regulated (expression of pantetheinase is controlled by the Vnn1 gene and is upregulated in response to free fatty acids, PPAR activation or oxidative stress. PPARalpha-mediated upregulation of Vnn1 translates to enhanced pantetheinase activity in vivo); Mus musculus [Ferreira 2015]
- up-regulated (in lipopolysaccharide-treated cells, vanin-1 expression increases 5.1 to 40.2fold. In sodium arsenite-treated cells, vanin-1 expression increases 1.9 to 39.8fold); Homo sapiens [Zhang 2011]
- up-regulated (mRNA expressions of vanin-1 significantly increases in the kidney, but not in the colon, during colitis); Rattus norvegicus [Hosohata 2014]
- up-regulated (starvation-induced pantetheinase upregulation); Mus musculus [Lin 2018]
- up-regulated (the mRNA expression of vanin-1 increases about 2.4fold after the exposure of renal tubular cells to organic solvents (allyl alcohol, ethylene glycol, formaldehyde, chloroform, and phenol) for 24 h); Homo sapiens [Hosohata 2011]
- up-regulated (the mRNA level of vanin-1 significantly elevates in the renal cortices of ethylene glycol-exposed rats); Rattus norvegicus [Hosohata 2011]
- up-regulated (the messenger RNA expression of VNN1 in A549 cells is significantly increased (by 4.9fold) after influenza A virus (IAV) infection under an elevated concentration of pantetheine. VNN1 mRNA levels are elevated by over 100fold in response to proinflammatory cytokines, especially TNF-alpha and IL-1beta); Homo sapiens [Yamashita 2017]
- up-regulated (upon administration of the PPAR-alpha agonists fenofibrate, clofibrate, or Wy-14,643, gene vnn1 expression is increased. The transcription of vnn1 itself is activated by PPAR-alpha coactivator 1 (PGC-1) in complex with the hepatocyte nuclear factor-4alpha (HNF-4alpha). In turn, this complex is mediated by the Akt signaling pathway); Mus musculus [Bartucci 2019b]

Localisation:
- vanin 1 is membrane-associated via a glycosylphosphatidylinositol (GPI)-anchor, though soluble enzyme forms are detected as well; Homo sapiens, Mus musculus [Bartucci 2019a, Bartucci 2019b]
- cell surface; Rattus norvegicus [Hosohata 2012]
- cell surface (a glycosylphosphatidylinositol (GPI)-anchored ectoenzyme); Homo sapiens [Boersma 2014]
- cell surface (pantetheinase is an ectoenzyme that is attached to the outer plasma membrane by a glycosylphosphatidylinositol (GPI) anchor. GPI anchors consist of three domains: a phosphoethanolamine linker that attaches to the C terminal end of the target protein, a conserved glycan core and a phospholipid tail for anchoring to the lipid membrane); Mus musculus [Ferreira 2015]
- extracellular; Homo sapiens, Rattus norvegicus [Jansen 2009, Hosohata 2012]
- extracellular (epithelial ectoenzyme); Homo sapiens [Yamashita 2017]
- extracellular (the purified recombinant vanin-1 consists of a extracellular portion without a glycosylphosphatidylinositol linker); Homo sapiens [Ruan 2010]
- extracellular (vanin-3 is secreted); Mus musculus [Martin 2001]
- membrane; Mus musculus, Homo sapiens [Martin 2001, Kaskow 2012]
- membrane (a glycosylphosphatidylinositol-anchored membrane pantetheinase); Homo sapiens [Wang 2014]
- membrane (bound); Homo sapiens, Rattus norvegicus, Mus musculus, Sus scrofa [Bartucci 2019a, Bartucci 2019b]
- membrane (ectoenzyme, GPI-anchored pantetheinase); Mus musculus [Pitari 2000]
- membrane (membrane-bound); Homo sapiens [Jansen 2009]
- membrane (vanin-1 is a ubiquitous membrane-bound enzyme); Mus musculus [Kavian 2016]
- microsome; Sus scrofa [Wittwer 1983]
- mitochondrion; Mus musculus [Giessner 2018]
- soluble (an highly sensitive fluorescent assay using a novel fluorescent pantotheine derivative is used for characterization of a soluble version of human vanin-1 recombinant protein, identification of hits from high-throughput screening, and quantification of vanin pantotheinase acitivity in cell lines and tissues); Homo sapiens [Ruan 2010]

Source tissue:
- pantetheinase is a glycosylphosphatidylinositol (GPI) anchored enzyme, overexpressed in intestine, liver, and kidney; Mus musculus [Lin 2018]
- quantitative expression analysis of VNN-1 in cancer cells; Homo sapiens [Yamashita 2017]
- A-549 cell; Homo sapiens [Yamashita 2017]
- alveolar carcinoma cell; Homo sapiens [Yamashita 2017]
- blood; Homo sapiens [Zhang 2011]
- blood plasma; Homo sapiens [Wang 2014]
- colon; Rattus norvegicus [Hosohata 2012]
- colon (epithelium. Vanin-1 controls the inflammatory response in injured colon. Vanin-1 regulates the expression of PPARgamma in epithelial cells); Mus musculus [Berruyer 2006]
- colon (mRNA expressions of vanin-1 significantly increases in the kidney, but not in the colon, during colitis); Rattus norvegicus [Hosohata 2014]
- epithelium; Rattus norvegicus, Homo sapiens [Hosohata 2012, Yamashita 2017]
- fibroblast (primary); Mus musculus [Kavian 2016]
- fibrosarcoma cell; Mus musculus [Giessner 2018]
- granulocyte; Homo sapiens [Zhang 2011]
- granulosa cell (regulation of VNN2 transcripts in bovine follicles prior to ovulation, high levels of gonadotropins regulate VNN2 mRNA expression in granulosa cells of bovine preovulatory follicles); Bos taurus [Sayasith 2013]
- gut epithelium; Mus musculus [Bartucci 2019b]
- heart; Equus caballus [Dupre 1979]
- HeLa cell; Homo sapiens [Yamashita 2017]
- hematopoietic cell (circulating); Mus musculus [Martin 2001]
- hepatocyte (vanin 1 expression specifically by the centrilobular hepatocytes in zone 3 adjacent to the central vein); Homo sapiens, Mus musculus [Bartucci 2019a, Bartucci 2019b]
- intestine; Mus musculus, Homo sapiens, Rattus norvegicus, Sus scrofa [Kaskow 2012, Lin 2018, Bartucci 2019a, Bartucci 2019b]
- keratinocyte; Homo sapiens [Jansen 2009]
- kidney; Equus caballus, Sus scrofa, Mus musculus, Homo sapiens, Rattus norvegicus [Dupre 1984, Ricci 1986, Pitari 1994, Pitari 2000, Dupre 1979, Kaskow 2012, Hosohata 2012, Lin 2018, Bartucci 2019a, Bartucci 2019b]
- kidney (higher level in kidney than in liver, determined by RT-PCR); Mus musculus [Ruan 2010]
- kidney (mRNA expressions of vanin-1 significantly increases in the kidney, but not in the colon, during colitis); Rattus norvegicus [Hosohata 2014]
- leukocyte (peripheral blood leukocyte); Homo sapiens [Kaskow 2012]
- liver; Mus musculus, Equus caballus, Homo sapiens, Rattus norvegicus, Sus scrofa [Pitari 2000, Martin 2001, Dupre 1979, Kaskow 2012, Lin 2018, Ferreira 2015, Bartucci 2019a, Bartucci 2019b]
- liver (higher level in kidney than in liver, similar expression in lung, determined by RT-PCR); Mus musculus [Ruan 2010]
- liver (vanin-1 is highly expressed in liver); Rattus norvegicus [Jansen 2013]
- lung; Homo sapiens [Bartucci 2019a]
- lung (similar expression like in liver, determined by RT-PCR); Mus musculus [Ruan 2010]
- lymph node; Homo sapiens [Kaskow 2012]
- muscle; Equus caballus [Dupre 1979]
- NCI-H292 cell (lung epithelial cells, transfected and selected for stable expression of human vanin-1); Homo sapiens [Ruan 2010]
- neutrophil; Homo sapiens [Nitto 2008]
- ovarian follicle (ovulatory, regulation of VNN2 transcripts in bovine follicles prior to ovulation, high expression level during the ovulatory process); Bos taurus [Sayasith 2013]
- peripheral blood; Homo sapiens [Nitto 2008]
- peripheral blood mononuclear cell; Homo sapiens [Zhang 2011]
- perivascular cell; Mus musculus [Aurrand-Lions 1996]
- renal cortex; Sus scrofa, Rattus norvegicus [Wittwer 1983, Calvino 2002, Wittwer 1986, Hosohata 2011]
- renal epithelium; Mus musculus [Kaskow 2012]
- renal tubule; Homo sapiens, Rattus norvegicus [Hosohata 2011]
- respiratory system; Homo sapiens [Kaskow 2012]
- serum; Homo sapiens, Mus musculus [Rommelaere 2015]
- skin; Mus musculus [Kavian 2016]
- skin (normal skin, psoriatic lesions, atopic dermatitis lesions); Homo sapiens [Jansen 2009]
- spleen; Mus musculus, Homo sapiens [Martin 2001, Kaskow 2012]
- testis; Mus musculus [Bowles 2000]
- testis (the transcription factors steroidogenic factor-1 and SOX9 regulate expression of vanin-1 during mouse testis development); Mus musculus [Wilson 2005]
- thymus; Mus musculus, Homo sapiens [Aurrand-Lions 1996, Martin 2001, Kaskow 2012]
- urethra; Homo sapiens [Kaskow 2012]
- urine (originating from kidney rather than colon); Rattus norvegicus [Hosohata 2014]
- urine (urinary vanin-1 is leaked from tubular cells); Rattus norvegicus [Hosohata 2012]

Post-translational modification:
- glycolipoprotein (a glycosylphosphatidylinositol (GPI)-anchored ectoenzyme); Homo sapiens [Boersma 2014]
- glycolipoprotein (a glycosylphosphatidylinositol-anchored pantetheinase); Rattus norvegicus [Hosohata 2012]
- glycoprotein; Mus musculus, Sus scrofa [Maras 1999]
- glycoprotein (11.8% carbohydrate by weight); Sus scrofa [Wittwer 1986]
- glycoprotein (presence of galactose, mannose, fucose, glucose, galactosamine and sialic acid, 11.8% total carbohydrate content); Sus scrofa [Wittwer 1983]
- glycoprotein (vanin-3); Mus musculus [Martin 2001]
- lipoprotein (a glycosylphosphatidylinositol (GPI)-anchored membrane pantetheinase); Homo sapiens [Wang 2014]

Variants:
- construction of Vnn1 knockout mice; Mus musculus [Ferreira 2015]
- construction of a truncated mutant comprising amino acids 22-493, deleting the native signal sequence and the C-terminal GPI-anchor sequence, and cloning downstream of the mouse interleukin-3 signal peptide in the mammalian expression vector pAPEX-3P and a FLAG tag DYDDDDK; Homo sapiens [Boersma 2014]
- construction of in p16/p19-/- mutant mice. Comparison of mouse survival and tumor incidence in three independent cohorts of p16/p19/Vnn1-/- versus p16/p19-/- mice, derived from two independently derived crosses between p16/p19-/- and Vnn1-/- mice. Whereas 35% p16p19-/- mice progressively develop lethal tumors within 220 days, 70% p16p19/Vnn1-/- die of aggressive tumors before 220 days. Whereas p16p19-/- mice develop various tumor types with a majority of lymphomas, p16/p19/Vnn1-/- mice predominantly develop skin STS typed as fibrosarcomas; Mus musculus [Giessner 2018]
- construction of several VNN2 promoter-deletion mutants: deletion of the region between -1107 and -530 result in a marked and significant increase of basal and forskolin-stimulated promoter activities, suggesting factors repressing the promoter activity in this region. This region contains a number of consensus cis-acting elements of which COUP-TF, GATA, and Ebox appears to play a key role, as revealed by site-directed mutagenesis and promoter activity assays. Deletion between -530 and -262 markedly decreased basal and forskolin-stimulated promoter activities as compared to the-530VNN2.LUC construct. Further deletions do not change promoter activities, thus identifying the region -530/-262 as important in the regulation of the VNN2 promoter activity in bovine granulosa cells; Bos taurus [Sayasith 2013]
- development of vnn1 KO mice, which do not have an obvious spontaneous phenotype, they are resistant to inflammation and oxidative stress, thus indisputably proving a correlation between vanin 1, its pantetheinase activity and pro-inflammatory mediators; Mus musculus [Bartucci 2019b]
- E249Q (site-directed mutagenesis); Homo sapiens [Boersma 2014]
- E439Q (site-directed mutagenesis); Homo sapiens [Boersma 2014]
- E79A (site-directed mutagenesis); Homo sapiens [Boersma 2014]
- K178A (site-directed mutagenesis); Homo sapiens [Boersma 2014]
- N131S (naturally occuring mutation in both African Americans and Mexican Americans, the mutation is associated with significantly lower plasma vanin-1 protein levels, the N131S vanin-1 is subjected to rapid endoplasmic reticulum-associated degradation as the underlying mechanism for its reduction, N131S vanin-1 is degraded significantly faster than wild type vanin-1 greatly reducing vanin-1 present on the plasma membrane and pantetheinase activity, overview); Homo sapiens [Wang 2014]
- T26I (naturally occuring mutation, similar vanin-1 protein levels are detected in cells expressing T26I vanin-1 compared to cells expressing wild-type vanin-1); Homo sapiens [Wang 2014]
- T26I (naturally occuring variant); Homo sapiens [Boersma 2014]

Subunits:
- x * 58000, SDS-PAGE; Mus musculus, Sus scrofa [Maras 1999]
- x * 60000, SDS-PAGE; Sus scrofa [Wittwer 1983]
- monomer (1 * 60000, SDS-PAGE); Sus scrofa [Wittwer 1986]
- oligomer (the residues important for oligomerization are Gln179-Phe182, Pro191-Glu193, Phe212-Asp218, Pro243-His251 and Leu326-Asn330); Homo sapiens [Boersma 2014]

Molecular weight:
- 54000 Da (gel filtration); Sus scrofa [Wittwer 1983, Wittwer 1986]
- 54000 Da (size exclusion chromatography-multiangular light scattering (SEC-MALS)); Homo sapiens [Ruan 2010]
- 55000 Da (ultracentrifugation); Equus caballus [Dupre 1979]
- 58000 Da (x * 58000, SDS-PAGE); Mus musculus, Sus scrofa [Maras 1999]
- 60000 Da (1 * 60000, SDS-PAGE); Sus scrofa [Wittwer 1986]
- 60000 Da (x * 60000, SDS-PAGE); Sus scrofa [Wittwer 1983]
- 72000 Da; Sus scrofa [Calvino 2002]

pH optimum:
- greatly reduced activity observed at both acidic (pH 3.0) and basic (pH 10.0) conditions; Homo sapiens [Ruan 2010]
- 4-5.5; Equus caballus [Dupre 1979]
- 6.5-8; Homo sapiens [Ruan 2010]
- 7.5 (assay at); Homo sapiens [Ruan 2010]
- 7.5-8.5; Equus caballus [Dupre 1984]
- 8 (assay at); Homo sapiens, Mus musculus [Boersma 2014, Kavian 2016]
- 9; Sus scrofa [Calvino 2002]
- 9-9.5; Sus scrofa [Wittwer 1986]

pH range:
- 5.5-9.7 (pH 5.5: about 50% of maximal activity, pH 9.7: about 70% of maximal activity); Equus caballus [Dupre 1984]

Temperature optimum:
- 25 °C (assay at); Homo sapiens [Ruan 2010]
- 37 °C (assay at); Homo sapiens [Boersma 2014]

pI:
- 4.8; Equus caballus [Dupre 1979]

pH stability:
- 5-7.6 (good stability, rapid decrease outside this range); Equus caballus [Dupre 1979]

Stability:
- after solubilization, the enzsme can be stored indefinitely in the frozen state without significant loss of activity; Sus scrofa [Wittwer 1986]

Storage:
- -20°C, 12 months without loss of activity; Sus scrofa [Wittwer 1983]
- -20°C, pH 7, several months without significant loss of activity; Equus caballus [Dupre 1979]
- 0°C, dilute solutions lose 5% activity per week; Equus caballus [Dupre 1979]

Crystal structure:
- purified recombinant FLAG-tagged truncated enzyme, and enzyme mutants E249Q and E439Q, free and in complex with pantothenic acid or inhibitor RR6, sitting drop vapor diffusion method, mixing of 200 nl of 12 mg/ml kifunensine-treated vanin 1 protein in 50 mM bis-tris pH 6.5, 50 mM NaCl, with 200 nl of reservoir solution containing 21% w/v PEG 1500, 10% v/v malate-MES-Tris, pH 6.3, with or without 1 mM pantothenic acid or inhibitor RR6, 25°C, 40-50 days, or 4 weeks after microseeding, X-ray diffraction structure determination and analysis at 2.25 A resolution, molecular replacement and modeling; Homo sapiens [Boersma 2014]

Cloning:
- expressed in CHO cells; Homo sapiens [Ruan 2010]
- gene VNN-1, quantitative real-time RT-PCR expression analysis; Homo sapiens [Yamashita 2017]
- gene Vnn1; Mus musculus [Ferreira 2015]
- gene Vnn1, quantitative RT-PCR enzyme expression analysis; Homo sapiens, Mus musculus [Rommelaere 2015]
- gene vnn1, real-time quantitative PCR enzyme expression analysis; Rattus norvegicus [Hosohata 2014]
- gene VNN2, semiquantitative RT-PCR expression analysis in ovulatory follicles and granulosa cells, DNA-binding activity of bovine VNN2 promoter, overview; Bos taurus [Sayasith 2013]
- stable expression of vanin-1 in HEK-293 cells; Homo sapiens [Wang 2014]
- transient expression of soluble FLAG-tagged truncated enzyme mutant, and mutant enzymes E249Q and E439Q in HEK-293T cells; Homo sapiens [Boersma 2014]
- vanin-1 is highly expressed in liver and is under transcriptional control of PPAR-alpha and nutritional statu; Rattus norvegicus [Jansen 2013]

Purification:
- recombinant enzyme,His- and Flag-tagged vanin-1 is purified over a 10 ml HisTrap Fast Flow column (a nickel affinity chromatography), 95% purity; Homo sapiens [Ruan 2010]
- recombinant soluble FLAG-tagged truncated enzyme mutant from 293 cells by immunoaffinity chromatography and gel filtration; Homo sapiens [Boersma 2014]

Application:
- diagnostics (enzyme Vnn1 is a valid biomarker for aggressive soft tissue sarcomas (STS) prognosis); Mus musculus [Giessner 2018]
- diagnostics (potential use of vanin-1 as a marker of severity and therapeutic target in systemic sclerosis (SSc)); Mus musculus [Kavian 2016]
- diagnostics (usefulness of urinary vanin-1 with other biomarkers for the detection of renal complications in rats with experimental colitis); Rattus norvegicus [Hosohata 2014]
- diagnostics (vanin-1 is a biomarker of nephrotoxicant-induced kidney injury, increase in urinary vanin-1 is detected before the elevations of serum creatinine or urinary N-acetyl-beta-glucosaminidase, kidney injury molecule-1, and neutrophil gelatinase-associated lipocalin, in models of drug-induced acute kidney injury, overview); Rattus norvegicus [Hosohata 2012]
- drug development (the highly sensitive fluorescent assay for the hydrolysis of pantothenate-7-amido-4-methylcoumarin as substrate to pantothenic acid and 7-amino-4-methylcoumarin could be a powerful tool for target validation and drug lead identification and characterization); Homo sapiens [Ruan 2010]
- medicine (manipulation the Vanin-1/pantetheinase activity represents an attractive therapeutic strategy for the treatment of inflammatory bowel disease); Mus musculus [Berruyer 2006]
- medicine (the pantetheinase activity of vanin-1 molecule could be a target for a new anti-inflammatory strategy); Mus musculus [Martin 2004]
- medicine (vanin-1 is a potential biomarker for nephrotoxicant-induced renal injury); Homo sapiens, Rattus norvegicus [Hosohata 2011]

Names used:
- GPI-80; Homo sapiens [Nitto 2008]
- PAGEL; Homo sapiens [Nitto 2008]
- pantetheinase; Equus caballus, Sus scrofa, Homo sapiens, Mus musculus [Dupre 1984, Maras 1999, Calvino 2002, Dupre 1979, Nitto 2008, Ruan 2010, Kaskow 2012, Boersma 2014, Wang 2014, Rommelaere 2015, Lin 2018, Yamashita 2017, Ferreira 2015, Kavian 2016, Giessner 2018]
- pantetheinase-associated gene expressed in leukocytes; Homo sapiens [Nitto 2008]
- pantetheinases; Homo sapiens [Jansen 2009]
- pantetheine hydrolase; Equus caballus [Dupre 1979]
- vanin; Sus scrofa [Calvino 2002]
- vanin 1; Mus musculus, Homo sapiens, Rattus norvegicus, Sus scrofa [Kaskow 2012, Boersma 2014, Bartucci 2019a, Bartucci 2019b]
- vanin gene family; Homo sapiens [Jansen 2009]
- vanin-1; Mus musculus, Sus scrofa, Homo sapiens, Rattus norvegicus [Maras 1999, Pitari 2000, Bowles 2000, Aurrand-Lions 1996, Martin 2001, Wilson 2005, Calvino 2002, Berruyer 2004, Johnson 2008, Roisin-Bouffay 2008, Nitto 2008, Jansen 2009, Ruan 2010, Zhang 2011, Hosohata 2011, Jansen 2013, Hosohata 2014, Hosohata 2012, Wang 2014, Yamashita 2017, Kavian 2016]
- vanin-1 (belongs to the nitrilase superfamily, which contains the invariant catalytic triad residues: glutamate, lysine, and cysteine); Homo sapiens [Ruan 2010]
- vanin-1 pantetheinase; Homo sapiens [Yamashita 2017]
- vanin-2; Homo sapiens, Bos taurus [Jansen 2009, Sayasith 2013]
- vanin-3; Mus musculus, Homo sapiens [Martin 2001, Nitto 2008, Jansen 2009]
- vascular non-inflammatory molecule-1; Homo sapiens, Rattus norvegicus, Mus musculus, Sus scrofa [Bartucci 2019a, Bartucci 2019b]
- vascular noninflammatory molecule 1; Homo sapiens [Yamashita 2017]
- VNN-1; Homo sapiens, Rattus norvegicus [Hosohata 2011]
- VNN1; Homo sapiens, Mus musculus, Sus scrofa [Nitto 2008, Jansen 2009, Zhang 2011, Rommelaere 2015, Yamashita 2017, Bartucci 2019a, Bartucci 2019b, Kavian 2016, Giessner 2018]
- Vnn1 pantetheinase; Mus musculus [Giessner 2018]
- VNN2; Homo sapiens, Bos taurus [Nitto 2008, Jansen 2009, Sayasith 2013]
- VNN3; Homo sapiens [Nitto 2008, Jansen 2009]

References:
[Dupre 1984] Dupre, S.; Chiaraluce, R.; Nardini, M.; Cannella, C.; Ricci, G.; Cavallini, D. Continuous spectrophotometric assay of pantetheinase activity (1984), Anal. Biochem., 142, 175-181.
[Ricci 1986] Ricci, G.; Nardini, M.; Chiaraluce, R.; Dupre, S.; Cavallini, D. Interaction of pantetheinase with sulfhydryl reagents and disulfides (1986), Biochim. Biophys. Acta, 870, 82-91.
[Pitari 1994] Pitari, G.; Maurizi, G.; Ascenzi, P.; Ricci, G.; Dupre, S. A kinetic study on pantetheinase inhibition by disulfides (1994), Eur. J. Biochem., 226, 81-86.
[Maras 1999] Maras, B.; Barra, D.; Dupre, S.; Pitari, G. Is pantetheinase the actual identity of mouse and human vanin-1 proteins? (1999), FEBS Lett., 461, 149-152.
[Pitari 2000] Pitari, G.; Malergue, F.; Martin, F.; Philippe, J.M.; Massucci, M.T.; Chabret, C.; Maras, B.; Dupre, S.; Naquet, P.; Galland, F. Pantetheinase activity of membrane-bound vanin-1: lack of free cysteamine in tissues of vanin-1 deficient mice (2000), FEBS Lett., 483, 149-154.
[Bowles 2000] Bowles, J.; Bullejos, M.; Koopman, P. A subtractive gene expression screen suggests a role for vanin-1 in testis development in mice (2000), Genesis, 27, 124-135.
[Aurrand-Lions 1996] Aurrand-Lions, M.; Galland, F.; Bazin, H.; Zakharyev, V.M.; Imhof, B.A.; Naquet, P. Vanin-1, a novel GPI-linked perivascular molecule involved in thymus homing (1996), Immunity, 5, 391-405.
[Martin 2001] Martin, F.; Malergue, F.; Pitari, G.; Philippe, J.M.; Philips, S.; Chabret, C.; Granjeaud, S.; Mattei, M.G.; Mungall, A.J.; Naquet, P.; Galland, F. Vanin genes are clustered (human 6q22-24 and mouse 10A2B1) and encode isoforms of pantetheinase ectoenzymes (2001), Immunogenetics, 53, 296-306.
[Wittwer 1983] Wittwer, C.T.; Burkhard, D.; Ririe, K.; Rasmussen, R.; Brown, J.; Wyse, B.W.; Hansen, R.G. Purification and properties of a pantetheine-hydrolyzing enzyme from pig kidney (1983), J. Biol. Chem., 258, 9733-9738.
[Wilson 2005] Wilson, M.J.; Jeyasuria, P.; Parker, K.L.; Koopman, P. The transcription factors steroidogenic factor-1 and SOX9 regulate expression of Vanin-1 during mouse testis development (2005), J. Biol. Chem., 280, 5917-5923.
[Martin 2004] Martin, F.; Penet, M.F.; Malergue, F.; Lepidi, H.; Dessein, A.; Galland, F.; de Reggi, M.; Naquet, P.; Gharib, B. Vanin-1(-/-) mice show decreased NSAID- and Schistosoma-induced intestinal inflammation associated with higher glutathione stores (2004), J. Clin. Invest., 113, 591-597.
[Calvino 2002] Calvino, J.A.; Barcia, R. Purification and properties of pantetheinase from pig kidney (2002), J. Food Biochem., 26, 103-118.
[Wittwer 1986] Wittwer, C.T.; Wyse, B.W.; Hansen, R.G. Enzymic hydrolysis of pantetheine (1986), Methods Enzymol., 122, 36-43.
[Dupre 1979] Dupre, S.; Cavallini, D. Purification and properties of pantetheinase from horse kidney (1979), Methods Enzymol., 62, 262-267.
[Berruyer 2004] Berruyer, C.; Martin, F.M.; Castellano, R.; Macone, A.; Malergue, F.; Garrido-Urbani, S.; Millet, V.; Imbert, J.; Dupre, S.; Pitari, G.; Naquet, P.; Galland, F. Vanin-1-/- mice exhibit a glutathione-mediated tissue resistance to oxidative stress (2004), Mol. Cell. Biol., 24, 7214-7224.
[Johnson 2008] Johnson, K.A.; Yao, W.; Lane, N.E.; Naquet, P.; Terkeltaub, R.A. Vanin-1 pantetheinase drives increased chondrogenic potential of mesenchymal precursors in ank/ank mice (2008), Am. J. Pathol., 172, 440-453.
[Roisin-Bouffay 2008] Roisin-Bouffay, C.; Castellano, R.; Valero, R.; Chasson, L.; Galland, F.; Naquet, P. Mouse vanin-1 is cytoprotective for islet beta cells and regulates the development of type 1 diabetes (2008), Diabetologia, 51, 1192-1201.
[Berruyer 2006] Berruyer, C.; Pouyet, L.; Millet, V.; Martin, F.M.; LeGoffic, A.; Canonici, A.; Garcia, S.; Bagnis, C.; Naquet, P.; Galland, F. Vanin-1 licenses inflammatory mediator production by gut epithelial cells and controls colitis by antagonizing peroxisome proliferator-activated receptor gamma activity (2006), J. Exp. Med., 203, 2817-2827.
[Nitto 2008] Nitto, T.; Inoue, T.; Node, K. Alternative spliced variants in the pantetheinase family of genes expressed in human neutrophils (2008), Gene, 426, 57-64.
[Jansen 2009] Jansen, P.A.; Kamsteeg, M.; Rodijk-Olthuis, D.; van Vlijmen-Willems, I.M.; de Jongh, G.J.; Bergers, M.; Tjabringa, G.S.; Zeeuwen, P.L.; Schalkwijk, J. Expression of the Vanin Gene Family in Normal and Inflamed Human Skin: Induction by Proinflammatory Cytokines (2009), J. Invest. Dermatol., 129, 2167-2174.
[Ruan 2010] Ruan, B.H.; Cole, D.C.; Wu, P.; Quazi, A.; Page, K.; Wright, J.F.; Huang, N.; Stock, J.R.; Nocka, K.; Aulabaugh, A.; Krykbaev, R.; Fitz, L.J.; Wolfman, N.M.; Fleming, M.L. A fluorescent assay suitable for inhibitor screening and vanin tissue quantification (2010), Anal. Biochem., 399, 284-292.
[Kaskow 2012] Kaskow, B.J.; Michael Proffit, J.; Blangero, J.; Moses, E.K.; Abraham, L.J. Diverse biological activities of the vascular non-inflammatory molecules - the Vanin pantetheinases (2012), Biochem. Biophys. Res. Commun., 417, 653-658.
[Zhang 2011] Zhang, B.; Lo, C.; Shen, L.; Sood, R.; Jones, C.; Cusmano-Ozog, K.; Park-Snyder, S.; Wong, W.; Jeng, M.; Cowan, T.; Engleman, E.G.; Zehnder, J.L. The role of vanin-1 and oxidative stress-related pathways in distinguishing acute and chronic pediatric ITP (2011), Blood, 117, 4569-4579.
[Hosohata 2011] Hosohata, K.; Ando, H.; Fujiwara, Y.; Fujimura, A. Vanin-1: a potential biomarker for nephrotoxicant-induced renal injury (2011), Toxicology, 290, 82-88.
[Jansen 2013] Jansen, P.A.; van Diepen, J.A.; Ritzen, B.; Zeeuwen, P.L.; Cacciatore, I.; Cornacchia, C.; van Vlijmen-Willems, I.M.; de Heuvel, E.; Botman, P.N.; Blaauw, R.H.; Hermkens, P.H.; Rutjes, F.P.; Schalkwijk, J. Discovery of small molecule vanin inhibitors: new tools to study metabolism and disease (2013), ACS Chem. Biol., 8, 530-534.
[Boersma 2014] Boersma, Y.L.; Newman, J.; Adams, T.E.; Cowieson, N.; Krippner, G.; Bozaoglu, K.; Peat, T.S. The structure of vanin 1: a key enzyme linking metabolic disease and inflammation (2014), Acta Crystallogr. Sect. D, 70, 3320-3329.
[Sayasith 2013] Sayasith, K.; Sirois, J.; Lussier, J.G. Expression, regulation, and promoter activation of vanin-2 (VNN2) in bovine follicles prior to ovulation (2013), Biol. Reprod., 89, 98.
[Hosohata 2014] Hosohata, K.; Ando, H.; Fujimura, A. Early detection of renal injury using urinary vanin-1 in rats with experimental colitis (2014), J. Appl. Toxicol., 34, 184-190.
[Hosohata 2012] Hosohata, K.; Ando, H.; Fujimura, A. Urinary vanin-1 as a novel biomarker for early detection of drug-induced acute kidney injury (2012), J. Pharmacol. Exp. Ther., 341, 656-662.
[Wang 2014] Wang, Y.J.; Tayo, B.O.; Bandyopadhyay, A.; Wang, H.; Feng, T.; Franceschini, N.; Tang, H.; Gao, J.; Sung, Y.J.; Sung, Y.J.; Elston, R.C.; Williams, S.M.; Cooper, R.S.; Mu, T.W.; Zhu, X. The association of the vanin-1 N131S variant with blood pressure is mediated by endoplasmic reticulum-associated degradation and loss of function (2014), PLoS Genet., 10, e1004641.
[Rommelaere 2015] Rommelaere, S.; Millet, V.; Rihet, P.; Atwell, S.; Helfer, E.; Chasson, L.; Beaumont, C.; Chimini, G.; Sambo, M.d.o. .R.; Viallat, A.; Penha-Goncalves, C.; Galland, F.; Naquet, P. Serum pantetheinase/vanin levels regulate erythrocyte homeostasis and severity of malaria (2015), Am. J. Pathol., 185, 3039-3052 .
[Lin 2018] Lin, Y.; Gao, Y.; Ma, Z.; Li, Z.; Tang, C.; Qin, X.; Zhang, Z.; Wang, G.; Du, L.; Li, M. Bioluminescent probe for detection of starvation-induced pantetheinase upregulation (2018), Anal. Chem., 90, 9545-9550 .
[Yamashita 2017] Yamashita, N.; Yashiro, M.; Ogawa, H.; Namba, H.; Nosaka, N.; Fujii, Y.; Morishima, T.; Tsukahara, H.; Yamada, M. Metabolic pathway catalyzed by Vanin-1 pantetheinase plays a suppressive role in influenza virus replication in human alveolar epithelial A549 cells (2017), Biochem. Biophys. Res. Commun., 489, 466-471 .
[Ferreira 2015] Ferreira, D.W.; Naquet, P.; Manautou, J.E. Influence of vanin-1 and catalytic products in liver during normal and oxidative stress conditions (2015), Curr. Med. Chem., 22, 2407-2416 .
[Bartucci 2019a] Bartucci, R.; Salvati, A.; Olinga, P.; Boersma, Y.L. Vanin 1 its physiological function and role in diseases (2019), Int. J. Mol. Sci., 20, 3891 .
[Bartucci 2019b] Bartucci, R.; Salvati, A.; Olinga, P.; Boersma, Y.L. Vanin 1 its physiological function and role in diseases (2019), Int. J. Mol. Sci., 20, E3891 .
[Kavian 2016] Kavian, N.; Mehlal, S.; Marut, W.; Servettaz, A.; Giessner, C.; Bourges, C.; Nicco, C.; Chereau, C.; Lemarechal, H.; Dutilh, M.F.; Cerles, O.; Guilpain, P.; Vuiblet, V.; Chouzenoux, S.; Galland, F.; Quere, I.; Weill, B.; Naquet, P.; Batteux, F. Imbalance of the vanin-1 pathway in systemic sclerosis (2016), J. Immunol., 197, 3326-3335 .
[Giessner 2018] Giessner, C.; Millet, V.; Mostert, K.J.; Gensollen, T.; Vu Manh, T.P.; Garibal, M.; Dieme, B.; Attaf-Bouabdallah, N.; Chasson, L.; Brouilly, N.; Laprie, C.; Lesluyes, T.; Blay, J.Y.; Shintu, L.; Martin, J.C.; Strauss, E.; Galland, F.; Naquet, P. Vnn1 pantetheinase limits the Warburg effect and sarcoma growth by rescuing mitochondrial activity (2018), Life Sci. Alliance, 1, e201800073 .